Flunarizine Drug Metabolism Action Pathway (SMP0143923)

Organism: Homo sapiens
Category: Metabolite Pathway / Drug Action

Compounds and other labels in the diagram
Flunarizine